Signaling by noradrenaline mediated by ADRB1 receptor via G-alpha-s (activatory) (Human)
GO-CAM causal activity model. Organism: Homo sapiens.
Gene products: ADCY6, ADRB1, GNAS

Activities:
1. beta1-adrenergic receptor activity, enabled by ADRB1 [PMID 12391161]
   input: GNAS [PMID 12391161]
   occurs in: plasma membrane [GO_REF:0000024]
   part of: adenylate cyclase-activating adrenergic receptor signaling pathway (part of positive regulation of heart rate by epinephrine-norepinephrine) [PMID 12391161]
   small-molecule activator (+): (R)-noradrenaline(1+)
   directly positively regulates (+) step 2 (GNAS G protein activity) [PMID 37963465]
2. G protein activity, enabled by GNAS [PMID 17110384]
   occurs in: cytoplasmic side of plasma membrane [PMID 12135370]
   part of: adenylate cyclase-activating G protein-coupled receptor signaling pathway [PMID 17110384]
   directly positively regulates (+) step 3 (ADCY6 adenylate cyclase activity) [PMID 17110384]
3. adenylate cyclase activity, enabled by ADCY6 [PMID 17916776, PMID 23842570]
   output: 3',5'-cyclic AMP [PMID 17916776, PMID 23842570]
   part of: adenylate cyclase-activating G protein-coupled receptor signaling pathway [PMID 17110384]